Oxytocin
Rattus norvegicus, Comparative Toxicogenomics Database, MeSH D010121

Oxytocin results in increased expression of protein:
- Bcl2, Gdf9, Has2, Ptgs2, Tnfaip6 (PMID 23707249)
- Fos (PMID 20731630)

Oxytocin results in increased expression of protein modified form:
- Egfr, Mapk1, Mapk3 (PMID 23707249)

Interactions in context:
- Oxytocin inhibits the reaction [Methamphetamine results in increased expression of FOS protein] (PMID 20731630)
- Oxytocin inhibits the reaction [Cisplatin results in increased expression of MKNK2 mRNA] (PMID 21993003)
- MMP2 protein results in decreased susceptibility to Oxytocin (PMID 22496348)
- MMP9 protein results in decreased susceptibility to Oxytocin (PMID 22496348)
- Oxytocin inhibits the reaction [Cisplatin results in increased expression of NOXO1 mRNA] (PMID 21993003)
- Oxytocin analog binds to and results in decreased activity of OXTR protein (PMID 9502799)

Effects on cell and tissue processes:
- [Corticosterone co-treated with Oxytocin] results in decreased lipid catabolic process, in Plasma (PMID 27402529)
- caffeic acid inhibits the reaction [Oxytocin results in increased smooth muscle contraction], in Myometrium (PMID 32991861)
- Oxytocin results in increased smooth muscle contraction, in Myometrium (PMID 32991861)
- Oxytocin inhibits the reaction [Corticosterone results in decreased superoxide dismutase activity], in Plasma (PMID 27402529)
- citral inhibits the reaction [Oxytocin results in increased uterine smooth muscle contraction], in Uterus (PMID 30447181)
- Limonene inhibits the reaction [Oxytocin results in increased uterine smooth muscle contraction], in Uterus (PMID 30447181)
- Oils, Volatile inhibits the reaction [Oxytocin results in increased uterine smooth muscle contraction], in Uterus (PMID 30447181)
- Oxytocin results in increased uterine smooth muscle contraction, in Uterus (PMID 30447181)
